Candidate Mus musculus genes, from OCR of the figure and alias matching: Span, Keap1, Maf, 106821731

Caption: General scheme for the induction of Nrf2-signaling pathway. The antioxidant response element (ARE) in the promoter region of select genes allows the coordinated up-regulation of antioxidant and detoxifying enzymes in response to dietary phytochemicals. This up-regulation is mediated through nuclear factor (erythroid-derived 2)-like 2 (Nrf2) that may be activated by endogenous and exogenous molecules or stressful conditions. These agents disrupt the association between Nrf2 and Keap1 with subsequent nuclear translocation of Nrf2. In the cell nucleus Nrf2 interacts with small MAF protein, forming a heterodimer that binds to the ARE sequence in the promoter region and up-regulates transcription of many genes encoding detoxifying enzymes. We speculate that this signaling pathway is constitutively upregulated in long-lived individuals providing extension of longevity and health span.
Paper: Extending healthy ageing: nutrient sensitive pathway and centenarian population. Sergio Davinelli, et al. Immun Ageing. 2012;9:9-9. PMC3379947, F1
Pathway figure: General scheme for the induction of Nrf2-signaling pathway
